Type: protein
Organism: Homo sapiens

Curated causal relations that act on it:
1. ERK1/2 (protein family: MAPK3, MAPK1) up-regulates the activity of [this protein] by phosphorylation at Ser186 (S-->L), Ser201 (QEQELPPsPPSAPRK).
  Evidence (PMID 27086924; Homo sapiens, HEK-293T cell): In this study, we report that TC21 and R-Ras are phosphorylated on a conserved serine, Ser186 and Ser201, respectively, in intact cells. This residue is located in the C-terminal hypervariable region of the proteins and is not conserved in M-Ras. We show that the MAP kinases ERK1/2 phosphorylate TC21 and R-Ras on this C-terminal serine residue both in vitro and in vivo.
2. OSBPL3 (Oxysterol-binding protein-related protein 3) down-regulates the activity of [this protein] by binding.
  Evidence (PMID 18270267; Homo sapiens, HEK-293 cell): We show that ORP3 interacts with R-Ras, a small GTPase regulating cell adhesion, spreading and migration. Gene silencing of ORP3 in HEK293 cells results in altered organization of the actin cytoskeleton, impaired cell-cell adhesion, enhanced cell spreading and an increase of beta1 integrin activity--effects similar to those of constitutively active R-Ras(38V).
3. EPHB2 (Ephrin type-B receptor 2) down-regulates the activity of [this protein] by phosphorylation at Tyr66 (DPTIEDSyTKICSVD).
  Evidence (PMID 10570155; Homo sapiens): Tyrosine 66 of R-Ras is phosphorylated by EphB2 . R-Ras, a small intracellular GTPase, regulates the binding of integrins to their ligands outside the cell.  Cells in which EphB2 is activated become poorly adherent to substrates coated with integrin ligands, and a tyrosine residue in the R-Ras effector domain is phosphorylated.
4. SRC (Proto-oncogene tyrosine-protein kinase Src) down-regulates the activity of [this protein] by phosphorylation at Tyr66 (DPTIEDSyTKICSVD).
  Evidence (PMID 11682467; Homo sapiens, HEK-293 cell): The small gtpase, r-ras, affects cell adhesion by maintaining integrin activity. Activated src oncogene phosphorylates r-ras and suppresses integrin activity. the src phosphorylation site in r-ras was tyrosine 66

Regulated entity: RRAS
Identifier: P10301
Protein name: Ras-related protein R-Ras